(13Z,16Z,19Z,22Z)-3-oxooctacosatetraenoyl-CoA (cpd40412) in ModelSEED biochemistry

formula C49H76N7O18P3S, charge -4; SMILES CCCCC/C=C\C/C=C\C/C=C\C/C=C\CCCCCCCCCC(=O)CC(=O)SCCNC(=O)CCNC(=O)[C@H](O)C(C)(C)COP(=O)([O-])OP(=O)([O-])OC[C@H]1O[C@@H](n2cnc3c(N)ncnc32)[C@H](O)[C@@H]1OP(=O)([O-])[O-]; InChIKey IZDHERUQVKFIRY-OIWJCRNUSA-J

Synonyms: (13Z,16Z,19Z,22Z)-3-ketooctacosatetraenoyl-CoA(4-); (13Z,16Z,19Z,22Z)-3-ketooctacosatetraenoyl-coenzyme A(4-); (13Z,16Z,19Z,22Z)-3-oxooctacosatetraenoyl-coenzyme A(4-); 3'-phosphonatoadenosine 5'-{3-[(3R)-3-hydroxy-4-({3-[(2-{[(13Z,16Z,19Z,22Z)-3-oxooctacosa-13,16,19,22-tetraenoyl]sulfanyl}ethyl)amino]-3-oxopropyl}amino)-2,2-dimethyl-4-oxobutyl] diphosphate}; 3-oxo-C28:4(omega-6)-CoA(4-)

ChEBI 74283

Formed in:
- H+ + Malonyl-CoA + (11Z,14Z,17Z,20Z)-hexacosatetraenoyl-CoA <=> CoA + CO2 + (13Z,16Z,19Z,22Z)-3-oxooctacosatetraenoyl-CoA (rxn50568)
Consumed in:
- NADPH + H+ + (13Z,16Z,19Z,22Z)-3-oxooctacosatetraenoyl-CoA <=> NADP + (3R)-hydroxy-(13Z,16Z,19Z,22Z)-octacosatetraenoyl-CoA (rxn50968)